SNR74 (SGD:S000007308)
Organism: Saccharomyces cerevisiae S288C
Type: Gene Ontology causal activity model

Annotated activities:
- SNR74 acts in rRNA methylation [match to sequence model: PMID 10024243]
- SNR74 has rRNA 2'-O-ribose methylation guide activity [mutant phenotype: PMID 9891049]
Other statements:
- SNR74 (located in nucleolus) [curator inference: PMID 10024243]
- SNR74 (part of box C/D methylation guide snoRNP complex) [curator inference: PMID 10024243]